microRNA: mmu-miR-146a-5p
Species: Vesicular stomatitis Indiana virus
Database: miRTarBase
Content: experimentally tested microRNA to target interactions; genes are those of the organism named

Tested and not found to be a functional target (1):
- VSIVgp2 (NS protein;protein C'): Luciferase reporter assay; PMID 17613256
